Proposed pathway for the preclinical development and early clinical evaluation of potential cancer prevention therapies
New concepts and challenges in the clinical translation of cancer preventive therapies: the role of pharmacodynamic biomarkers. Karen Brown, et al. Ecancermedicalscience. 2015;9:601. PMC4664507, F1
